Compound: (E)-omega-(Methylthio)alkyl-thiohydroximate
KEGG compound C21871
Also called: (E)-omega-(Methylsulfanyl)alkyl-thiohydroximate

Properties:
- Formula: C4H9NOS2(CH2)n

Reactions:
- UDP-glucose + (E)-omega-(Methylthio)alkyl-thiohydroximate <=> UDP + Aliphatic desulfoglucosinolate (R12045, EC 2.4.1.195)

Comment:
- Generic compound in reaction hierarchy

Cross-references:
- PubChem: 375580963
